Activation of RAC1 downstream of NMDARs

Organism: Homo sapiens
Source: Reactome R-HSA-9619229; GO: chemical synaptic transmission (GO:0007268)

Part of: Post NMDA receptor activation events

Activation of calcium/calmodulin-dependent kinase kinases, CaMKKs (CAMKK1 and CAMKK2), upon calcium influx through activated NMDA receptors, leads to activation of the cytosolic calcium/calmodulin kinase CaMKI (CAMK1). One of the CAMK1 targets is the RAC1 guanine nucleotide exchange factor ARHGEF7 (beta-Pix). Activation of RAC1 is involved in NMDA-receptor triggered synaptogenesis (Saneyoshi et al. 2008).
References, PMID: 18184567

Steps, following the curated links (steps without a link are placed after those that make their inputs):

1. CaMKK binds activated calmodulin in the cytosol
Two isoforms of CaMKK, CAMKK1 (CaMKK alpha) and CAMKK2 (CaMKK beta) are expressed in the brain and involved in signaling downstream of the NMDA receptor (Schmitt et al. 2005, Mairet-Coello et al. 2013). CAMKK1 (Lee et al. 2010) and CAMKK2 (Kylarova et al. 2018) become catalytically active upon binding to the calcium-bound calmodulin (CALM1:4xCa2+). CAMKK1 and CAMKK2 localize to both cytosol and nucleus (Nakamura et al. 1996, Sakagami et al. 2000, Nakamura et al. 2001, Kitani et al. 2003).
CALM1:4xCa2+ + CaMKK => CaMKK:CALM1:4xCa2+
Takes place in: cytosol
Where:
  CALM1:4xCa2+ = complex of 4 Ca2+, CALM1
  CaMKK = any of CAMKK1, CAMKK2
  CaMKK:CALM1:4xCa2+ = complex of CALM1:4xCa2+, CaMKK
References, PMID: 8929978, 11223463, 30053538, 10651863, 12807427, 20133723, 23583109, 15689566
Followed by: step 2

2. CaMKK autophosphorylates in the cytosol
Both isoforms of CaMKK, CAMKK1 (CaMKK-alpha) and CAMKK2 (CaMKK-beta) are fully activated upon autophosphorylation, which, under physiological conditions, takes places after binding to the Ca2+/calmodulin complex (CALM1:4xCa2+) (Okuno et al. 1997, Yamamori et al. 2004). While several autophosphorylation sites in both CAMKK1 and CAMKK2 have been reported, it is not clear whether these sites are calmodulin-dependent and physiologically relevant (Tokumitsu et al. 2011, Scott et al. 2015). CAMKK1 is negatively regulated by phosphorylation of S74 and T108 by PKA. Constitutive phosphorylation of CAMKK2 by GSK3B and CDK5 may be required to prevent calmodulin-independent phosphorylation (Green et al. 2011). Because of uncertain localization of CaMKKs (Nakamura et al. 1996, Sakagami et al. 2000, Nakamura et al. 2001, Kitani et al. 2003), CaMKK autophosphorylation may occur in the cytosol, or in the nucleus, or in both cellular compartments.
ATP + CaMKK:CALM1:4xCa2+ => ADP + p-CaMKK:CALM1:4xCa2+
Takes place in: cytosol
Catalysed by: CaMKK:CALM1:4xCa2+, calcium/calmodulin-dependent protein kinase activity (EC 2.7.11.17)
Where:
  p-CaMKK:CALM1:4xCa2+ = complex of CALM1:4xCa2+, p-CaMKK
  p-CaMKK = any of p-CAMKK1, p-CAMKK2
  p-CAMKK1: with phosphorylated residue
  p-CAMKK2: with phosphorylated residue
References, PMID: 8929978, 11223463, 21669867, 15591024, 21859090, 10651863, 12807427, 26395653, 9058207
Followed by: step 4
Leads on, in another pathway, to: Activation of AMPK downstream of NMDARs

3. CAMK1 binds calmodulin
Activated calmodulin (CALM1:4xCa2+) binds to the C-terminal region of CAMK1 (CaMKI). Calmodulin binding exposes CaMKK target site, threonine T177, on CAMK1 (Haribabu et al. 1995).
CALM1:4xCa2+ + CAMK1 => CAMK1:CALM1:4xCa2+
Takes place in: cytosol
Where:
  CAMK1:CALM1:4xCa2+ = complex of CALM1:4xCa2+, CAMK1
References, PMID: 7641687
Followed by: step 4

4. CaMKKs phosphorylate CAMK1
Both CaMKKs, CAMKK1 (Haribabu et al. 1995) and CAMKK2 (Woods et al. 2005), phosphorylate CAMK1 on threonine residue T177 in a calmodulin-dependent manner.
ATP + CAMK1:CALM1:4xCa2+ => ADP + p-T177-CAMK1:CALM1:4xCa2+
Takes place in: cytosol
Catalysed by: p-CaMKK:CALM1:4xCa2+, calcium/calmodulin-dependent protein kinase activity (EC 2.7.11.17)
Where:
  p-T177-CAMK1:CALM1:4xCa2+ = complex of CALM1:4xCa2+, p-T177-CAMK1
  p-T177-CAMK1: with O-phospho-L-threonine at 177
References, PMID: 7641687
Followed by: step 5
Leads on, in another pathway, to: PPM1F dephosphorylates CAMK1 (in Negative regulation of NMDA receptor-mediated neuronal transmission)

5. CAMK1 phosphorylates ARHGEF7-1
At dendritic spines, CAMK1, activated by CaMKK-mediated phosphorylation downstream of NMDA receptor activation, phosphorylates GIT1-bound ARHGEF7 (beta-PIX) on serine residue S516 (Saneyoshi et al. 2013).
GIT1:ARHGEF7-1 + ATP => ADP + GIT1:p-S516-ARHGEF7-1
Takes place in: cytosol
Catalysed by: p-T177-CAMK1:CALM1:4xCa2+, calcium/calmodulin-dependent protein kinase activity (EC 2.7.11.17)
Where:
  GIT1:ARHGEF7-1 = complex of ARHGEF7-1, GIT1
  GIT1:p-S516-ARHGEF7-1 = complex of GIT1, p-S516-ARHGEF7-1
  p-S516-ARHGEF7-1: with O-phospho-L-serine at 516
References, PMID: 18184567

6. p-S516-ARHGEF7 activates RAC1
CAMK1-mediated phosphorylation of ARHGEF7 (Beta-Pix) at serine S516 enhances guanine nucleotide exchange factor (GEF) activity of ARHGEF7, leading to RAC1 activation. RAC1 and its downstream effector PAK1 are involved in NMDA receptor activity-dependent synaptogenesis (Saneyoshi et al. 2013).
RAC1:GDP [plasma membrane] + GTP [cytosol] => RAC1:GTP [plasma membrane] + GDP [cytosol]
Catalysed by: GIT1:p-S516-ARHGEF7-1 [cytosol], guanyl-nucleotide exchange factor activity
Where:
  RAC1:GDP = complex of GDP, RAC1
  RAC1:GTP = complex of GTP, RAC1

Members (7): ARHGEF7, CALM1, CAMK1, CAMKK1, CAMKK2, GIT1, RAC1